Scrt2 (MGI:MGI:2139287)
GO-CAM causal activity model. Organism: Mus musculus.

Annotated activities:
- Scrt2 acts causally upstream of or within negative regulation of transcription by RNA polymerase II [direct assay: PMID 23434913]
- Scrt2 acts causally upstream of or within regulation of neuron migration [mutant phenotype: PMID 23434913]
Other statements:
- Scrt2 (located in nucleus) [direct assay: PMID 23434913]